Organism: Bos taurus
Type: enzyme
General function: Energy production and conversion
Specific function: Core subunit of the mitochondrial membrane respiratory chain NADH dehydrogenase (Complex I) that is believed to belong to the minimal assembly required for catalysis. Complex I functions in the transfer of electrons from NADH to the respiratory chain. The immediate electron acceptor for the enzyme is believed to be ubiquinone.

## Associated metabolites
Ubiquinol; QH2; NADH; Ubiquinone; Ubiquinol-6

Protein: NADH-ubiquinone oxidoreductase chain 5 (gene ND5, UniProt Q7JAL5, BMDBP00280)